elp3 (ZFIN:ZDB-GENE-050327-35)
GO-CAM causal activity model. Organism: Danio rerio.

Annotated activities:
- elp3 acts causally upstream of or within axonogenesis [PMID 29415125]